Reaction: NADH + H+ + 2-Hydroxy-1,4-benzoquinone <-> NAD+ + Benzene-1,2,4-triol (SABIO-RK)